Organism: Arabidopsis thaliana
Source: GreenCells
Tissue: floral abscission zone

Markers from single-cell data (lncRNA) (10):
- ATHA_LNC000730
- STRG.1956
- STRG.17604
- ATHA_LNC000618
- AT1G07128 (ncRNA)
- STRG.21711
- ATHA_LNC000689
- STRG.5933
- ATHA_LNC000532
- AT3G06355 (ncRNA)

Cell type: Abscission zone, floral abscission zone
